Pathway: urea degradation
Organism: Burkholderia lata (strain ATCC 17760 / DSM 23089 / LMG 22485 / NCIMB 9086 / R18194 / 383)

Class: Nitrogen metabolism

Sub-pathway: CO(2) and NH(3) from urea (urease route)
Step 1 of 1: Urease subunit gamma, gene ureA (Bcep18194_A4008), UniProt Q39IW1, EC 3.5.1.5
  urea + 2 H2O + H(+) = hydrogencarbonate + 2 NH4(+) [RHEA:20557]
  Location: Cytoplasm
  Evidence for the pathway: by sequence model
Step 1 of 1: Urease subunit beta, gene ureB (Bcep18194_A4007), UniProt Q39IW2, EC 3.5.1.5
  urea + 2 H2O + H(+) = hydrogencarbonate + 2 NH4(+) [RHEA:20557]
  Location: Cytoplasm
  Evidence for the pathway: by sequence model
Step 1 of 1: Urease subunit alpha, gene ureC (Bcep18194_A4006), UniProt Q39IW3, EC 3.5.1.5
  urea + 2 H2O + H(+) = hydrogencarbonate + 2 NH4(+) [RHEA:20557]
  Cofactors: Ni cation
  Location: Cytoplasm
  Evidence for the pathway: by sequence model
